MNXR100205: Alpha-N-acetylglucosaminyltransferase II

Reaction: UDP (MNXM1102128) + Heparan sulfate, precursor 9 (MNXM11793) = UDP-N-acetyl-alpha-D-glucosamine (MNXM1104529) + Heparan sulfate, precursor 8 (MNXM11792)
Not balanced or not checked.
Compounds:
- UDP (MNXM1102128; chebi:58223), C9H11N2O12P2, charge -3, SMILES O=C1C=CN([C@@H]2O[C@H](COP(=O)([O-])OP(=O)([O-])[O-])[C@@H](O)[C@H]2O)C(=O)N1
- Heparan sulfate, precursor 9 (MNXM11793; biggM:hs_pre9)
- UDP-N-acetyl-alpha-D-glucosamine (MNXM1104529; chebi:57705), C17H25N3O17P2, charge -2, SMILES CC(=O)N[C@H]1[C@@H](OP(=O)([O-])OP(=O)([O-])OC[C@H]2O[C@@H](N3C=CC(=O)NC3=O)[C@H](O)[C@@H]2O)O[C@H](CO)[C@@H](O)[C@@H]1O
- Heparan sulfate, precursor 8 (MNXM11792; biggM:hs_pre8)

The same reaction in each source database:
- BiGG GLCNACT5g (Alpha-N-acetylglucosaminyltransferase II): H+ + Heparan sulfate, precursor 9 + UDP C9H11N2O12P2 = Heparan sulfate, precursor 8 + UDP-N-acetyl-D-glucosamine
